A biosynthetic gene cluster
Organism: Sorangium cellulosum (NCBI taxon 56)
Biosynthetic class: NRPS, Type I; PKS
Locus: AF217189.1
Annotation: completeness unknown, quality questionable.

Genes, in cluster order
- AAF62878.1 (329 aa, + strand): putative transposase. predicted role: other
- AAF62879.1 (170 aa, + strand): putative transposase. predicted role: other
- epoA (AAF62880.1; 1421 aa, + strand): EpoA. predicted role: biosynthetic; domain order PKS_KS(Hybrid-KS) - PKS_AT - PKS_ER - PKS_PP
- epoB (AAF62881.1; 1410 aa, + strand): EpoB. predicted role: biosynthetic; domain order Heterocyclization - AMP-binding - PCP
- epoC (AAF62882.1; 1832 aa, + strand): EpoC. predicted role: biosynthetic; domain order PKS_KS(Hybrid-KS) - PKS_AT - PKS_DH - PKS_KR - PKS_PP
- epoD (AAF62883.1; 7257 aa, + strand): epoD. predicted role: biosynthetic; domain order PKS_KS(Hybrid-KS) - PKS_AT - PKS_KR - PKS_PP - PKS_KS(Hybrid-KS) - PKS_AT - PKS_KR - ACP - PKS_KS(Hybrid-KS) - PKS_AT - PKS_DH - PKS_ER - PKS_KR - PKS_PP - PKS_KS(Modular-KS) - PKS_AT - PKS_DH - PKS_ER - PKS_KR - PKS_PP
- epoE (AAF62884.1; 3798 aa, + strand): EpoE. predicted role: biosynthetic; domain order PKS_KS(Hybrid-KS) - PKS_AT - PKS_KR - ACP - PKS_KS(Hybrid-KS) - PKS_AT - PKS_DH - cMT - PKS_KR - PKS_PP
- epoF (AAF62885.1; 2439 aa, + strand): EpoF. predicted role: biosynthetic; domain order PKS_KS(Hybrid-KS) - PKS_AT - PKS_DH - PKS_ER - PKS_KR - PKS_PP - Thioesterase
- epoK (AAF62886.1; 419 aa, + strand): EpoK. predicted role: biosynthetic, additional; domains p450
- AAF62887.1 (179 aa, + strand): putative membrane protein

Assembly line
Module Unk01 on epoB (NRPS type1): adenylation selecting cysteine

References: PMID 10649995, PMID 10831849

This cluster makes epothilone (MIBiG BGC0000991).

Compounds
- epothilone: C27H41NO6S, 507.2655 Da; SMILES C[C@H]1CCC[C@@]2([C@@H](O2)C[C@H](OC(=O)C[C@@H](C(C(=O)[C@@H]([C@H]1O)C)(C)C)O)/C(=C/C3=CSC(=N3)C)/C)C; database ids pubchem:448013